Curated chemical-gene interactions, Comparative Toxicogenomics Database
Organism: Gambusia holbrooki

The compound results in decreased activity of protein:
- GSR, SOD1, SOD2 (PMID 18243307)

Compound: Clofibrate (MeSH D002994)
